Organism: Homo sapiens

Subunits:
Checkpoint protein HUS1 (HUS1, UniProt O60921). Component of the 9-1-1 cell-cycle checkpoint response complex that plays a major role in DNA repair. The 9-1-1 complex is recruited to DNA lesion upon damage by the RAD17-replication factor C (RFC) clamp loader complex. Acts then as a sliding clamp platform on DNA for several proteins involved in long-patch base excision repair (LP-BER). The 9-1-1 complex stimulates DNA polymerase beta (POLB) activity by increasing its affinity for the 3'-OH end of the primer-template and stabilizes POLB to those sites where LP-BER proceeds; endonuclease FEN1 cleavage activity on substrates with double, nick, or gap flaps of distinct sequences and lengths; and DNA ligase I (LIG1) on long-patch base excision repair substrates. The 9-1-1 complex is necessary for the recruitment of RHNO1 to sites of double-stranded breaks (DSB) occurring during the S phase.
Cell cycle checkpoint protein RAD1 (RAD1, UniProt O60671), EC 3.1.11.2. Component of the 9-1-1 cell-cycle checkpoint response complex that plays a major role in DNA repair. The 9-1-1 complex is recruited to DNA lesion upon damage by the RAD17-replication factor C (RFC) clamp loader complex. Acts then as a sliding clamp platform on DNA for several proteins involved in long-patch base excision repair (LP-BER). The 9-1-1 complex stimulates DNA polymerase beta (POLB) activity by increasing its affinity for the 3'-OH end of the primer-template and stabilizes POLB to those sites where LP-BER proceeds; endonuclease FEN1 cleavage activity on substrates with double, nick, or gap flaps of distinct sequences and lengths; and DNA ligase I (LIG1) on long-patch base excision repair substrates. The 9-1-1 complex is necessary for the recruitment of RHNO1 to sites of double-stranded breaks (DSB) occurring during the S phase. Isoform 1 possesses 3'->5' double stranded DNA exonuclease activity.
Cell cycle checkpoint protein RAD17 (RAD17, UniProt O75943). Essential for sustained cell growth, maintenance of chromosomal stability, and ATR-dependent checkpoint activation upon DNA damage. Has a weak ATPase activity required for binding to chromatin. Participates in the recruitment of the RAD1-RAD9-HUS1 complex and RHNO1 onto chromatin, and in CHEK1 activation. May also serve as a sensor of DNA replication progression, and may be involved in homologous recombination.
Cell cycle checkpoint control protein RAD9A (RAD9A, UniProt Q99638), EC 3.1.11.2. Component of the 9-1-1 cell-cycle checkpoint response complex that plays a major role in DNA repair. The 9-1-1 complex is recruited to DNA lesion upon damage by the RAD17-replication factor C (RFC) clamp loader complex. Acts then as a sliding clamp platform on DNA for several proteins involved in long-patch base excision repair (LP-BER). The 9-1-1 complex stimulates DNA polymerase beta (POLB) activity by increasing its affinity for the 3'-OH end of the primer-template and stabilizes POLB to those sites where LP-BER proceeds; endonuclease FEN1 cleavage activity on substrates with double, nick, or gap flaps of distinct sequences and lengths; and DNA ligase I (LIG1) on long-patch base excision repair substrates. The 9-1-1 complex is necessary for the recruitment of RHNO1 to sites of double-stranded breaks (DSB) occurring during the S phase. RAD9A possesses 3'->5' double stranded DNA exonuclease activity. Its phosphorylation by PRKCD may be required for the formation of the 9-1-1 complex.
Replication factor C subunit 2 (RFC2, UniProt P35250). The elongation of primed DNA templates by DNA polymerase delta and epsilon requires the action of the accessory proteins proliferating cell nuclear antigen (PCNA) and activator 1. This subunit binds ATP (By similarity).
Replication factor C subunit 3 (RFC3, UniProt P40938). The elongation of primed DNA templates by DNA polymerase delta and epsilon requires the action of the accessory proteins proliferating cell nuclear antigen (PCNA) and activator 1.
Replication factor C subunit 4 (RFC4, UniProt P35249). The elongation of primed DNA templates by DNA polymerase delta and epsilon requires the action of the accessory proteins proliferating cell nuclear antigen (PCNA) and activator 1. This subunit may be involved in the elongation of the multiprimed DNA template.
Replication factor C subunit 5 (RFC5, UniProt P40937). The elongation of primed DNA templates by DNA polymerase delta and epsilon requires the action of the accessory proteins proliferating cell nuclear antigen (PCNA) and activator 1.

Enzyme or complex: Checkpoint Rad complex